Metabolic remodeling designed to reduce oxidative damage
Reactive Oxygen Species in Pathogen Clearance: The Killing Mechanisms, the Adaption Response, and the Side Effects. Hao Li, et al. Front Microbiol. 2020;11:622534. PMC7889972, F1

Metabolic remodeling designed to reduce oxidative damage. In antibiotic treatments, dysfunction of TCA cycle and hyperactivation of cell respiration lead to ROS accumulation in bacteria. Defense against ROS can be achieved by metabolic remodeling. Reduced endogenous ROS formation can be achieved by upregulation of the glyoxylate shunt, which bypasses two NADH-generating steps. Replenishment of antioxidants can be achieved by rerouting metabolism toward the pentose phosphate pathway and enhancing production of cofactor NADPH. Also, ketoacids, including pyruvate and α-ketoglutarate, can mitigate oxidative damage via non-enzymatic decarboxylation in the presence of numerous carbon sources. G6P, glucose 6-phosphate; G6DPH, glucose-6-phosphate dehydrogenase.
